# two-component system, NarL family, nitrate/nitrite sensor histidine kinase NarX
KEGG ortholog K07673
Symbol: narX
EC: 2.7.13.3

Pathways
Two-component system (map02020)

Functional classification
KEGG Orthology (KO) > Brite Hierarchies > Protein families: metabolism > Protein kinases
KEGG Orthology (KO) > Brite Hierarchies > Protein families: signaling and cellular processes > Two-component system
Enzymes > 2. Transferases > 2.7  Transferring phosphorus-containing groups > 2.7.13  Protein-histidine kinases > 2.7.13.3  histidine kinase
Protein kinases > Histidine kinases > NarL family
Two-component system > NarL family > NarX-NarL (nitrate respiration)

Genes in model organisms
Escherichia coli K-12 MG1655: narX
Pseudomonas aeruginosa PAO1: narX

Cross-references
COG: COG3850
GO: 0000155

References
Noriega CE et al. Autophosphorylation and dephosphorylation by soluble forms of the nitrate-responsive sensors NarX and NarQ from Escherichia coli K-12. J Bacteriol 190:3869-76 (2008) doi:10.1128/JB.00092-08
